MNXR118455: reaction in the MetaNetX namespace

Reaction: isorhamnetin 3-O-(6"-O-feruloyl)-glucoside (MNXM114519) + (E)-4-coumaroyl-CoA (MNXM1363816) = isorhamnetin 3-O-(3"-O-4-coumaroyl, 6"-O-feruloyl)-glucoside (MNXM114686) + CoA (MNXM727276)
Mass and charge balanced.
Compounds:
- isorhamnetin 3-O-(6"-O-feruloyl)-glucoside (MNXM114519; metacycM:CPD-14981), C32H30O15, charge 0, SMILES COC1=CC(C2=C(O[C@@H]3O[C@H](COC(=O)/C=C/C4=CC(OC)=C(O)C=C4)[C@@H](O)[C@H](O)[C@H]3O)C(=O)C3=C(O)C=C(O)C=C3O2)=CC=C1O
- (E)-4-coumaroyl-CoA (MNXM1363816; chebi:85008), C30H38N7O18P3S, charge -4, SMILES CC(C)(COP(=O)([O-])OP(=O)([O-])OC[C@H]1O[C@@H](N2C=NC3=C2N=CN=C3N)[C@H](O)[C@@H]1OP(=O)([O-])[O-])[C@@H](O)C(=O)NCCC(=O)NCCSC(=O)/C=C/C1=CC=C(O)C=C1
- isorhamnetin 3-O-(3"-O-4-coumaroyl, 6"-O-feruloyl)-glucoside (MNXM114686; metacycM:CPD-14985), C41H36O17, charge 0, SMILES COC1=CC(C2=C(O[C@@H]3O[C@H](COC(=O)/C=C/C4=CC(OC)=C(O)C=C4)[C@@H](O)[C@H](OC(=O)/C=C/C4=CC=C(O)C=C4)[C@H]3O)C(=O)C3=C(O)C=C(O)C=C3O2)=CC=C1O
- CoA (MNXM727276; chebi:57287), C21H32N7O16P3S, charge -4, SMILES CC(C)(COP(=O)([O-])OP(=O)([O-])OC[C@H]1O[C@@H](N2C=NC3=C2N=CN=C3N)[C@H](O)[C@@H]1OP(=O)([O-])[O-])[C@@H](O)C(=O)NCCC(=O)NCCS
EC numbers: 2.3.1

The same reaction in each source database:
- MetaCyc RXN-13982: CPD-14981 + (E)-4-coumaroyl-CoA => CPD-14985 + coenzyme A
- ModelSEED rxn40854: 4-Coumaroyl-CoA + cpd32803 = CoA + cpd35416
